Equation: (3S,22S)-2,3:22,23-diepoxysqualene = pre-alpha-onocerin
Left side:
- (3S,22S)-2,3:22,23-diepoxysqualene [(3S,22S)-2,3:22,23-diepoxy-2,3,22,23-tetrahydrosqualene]: CHEBI:138307; formula C30H50O2, charge 0; SMILES C/C(=C\CC/C=C(\C)CC/C=C(\C)CC[C@@H]1OC1(C)C)CC/C=C(\C)CC[C@@H]1OC1(C)C
Right side:
- pre-alpha-onocerin [(21S)-21,22-epoxypolypoda-8(26)-13,17-trien-3β-ol]: CHEBI:138305; formula C30H50O2, charge 0; SMILES C=C1CC[C@H]2C(C)(C)[C@@H](O)CC[C@]2(C)[C@H]1CC/C=C(\C)CC/C=C(\C)CC[C@@H]1OC1(C)C
Reaction SMILES (left to right): C/C(=C\CC/C=C(\C)CC/C=C(\C)CC[C@@H]1OC1(C)C)CC/C=C(\C)CC[C@@H]1OC1(C)C>>[H][C@@]12CCC(=C)[C@H](CC/C=C(\C)CC/C=C(\C)CC[C@@H]3OC3(C)C)[C@@]1(C)CC[C@H](O)C2(C)C
Status: approved, chemically balanced.

Enzymes curated in Swiss-Prot (1 proteins, 1 organisms):
- Lycopodium clavatum (Stag's-horn clubmoss): LCC (A0A125SXN1; experimental; PMID:26663356)

Literature: PMID:26663356

Enzyme classification: EC 5.4.99.65, pre-alpha-onocerin synthase
Cross-references: MetaCyc RXN-19013; KEGG R11867
Rhea entry RHEA:54664.
